A lipid-related gene of Macaca mulatta (LIPID MAPS Proteome Database).

This is Ttk, Ttk protein kinase (Macaca mulatta).